Transcription factor: NPPC (natriuretic peptide C)
Species: Homo sapiens
Database: OmniPath curated transcription factor targets

Targets, with the resources that list them (3):
- HEBP1 (heme binding protein 1): KEGG
- KLF2 (KLF transcription factor 2): KEGG
- NFE2L2 (NFE2 like bZIP transcription factor 2): KEGG
